4-((2-chloroethyl)(2-mesyloxyethyl)amino)benzoylglutamic acid
Homo sapiens, Comparative Toxicogenomics Database, MeSH C092574

Effects on cell and tissue processes:
- 4-((2-chloroethyl)(2-mesyloxyethyl)amino)benzoylglutamic acid results in increased cell death, in Cell Line, Umbilical Veins, Endothelial Cells (PMID 12771932)
- 4-((2-chloroethyl)(2-mesyloxyethyl)amino)benzoylglutamic acid results in increased cell death, in Cell Line, Tumor, Ovary (PMID 12771932)
